Kainic Acid
Simiiformes sp., Comparative Toxicogenomics Database, MeSH D007608

Kainic Acid results in increased activity of protein:
- TH (PMID 3024077)
